dichlorocarbene (cpd25102) in ModelSEED biochemistry

formula CCl2, charge 0, mass 82.0; SMILES ClC#[Cl]; InChIKey PFBUKDPBVNJDEW-UHFFFAOYSA-N

MetaCyc CPD-8225

Formed in:
- trichloromethyl radical + Donor-H2 <=> 3 H+ + Cl- + Acceptor + dichlorocarbene (rxn24901)
- 2 trichloromethyl radical + Donor-H2 <=> 2 H+ + 2 Cl- + Acceptor + 2 dichlorocarbene (rxn47833)
Consumed in:
- H2O + dichlorocarbene <=> H+ + 2 Cl- + CO (rxn24902)
- 2 H2O + dichlorocarbene <=> Formate + 3 H+ + 2 Cl- (rxn24903)
- dichlorocarbene <=> 2 Cl- + CO (rxn30962)
- dichlorocarbene <=> Formate + 2 Cl- (rxn30963)